NAGS (N-acetylglutamate synthase)
Signalling relations curated in SPIKE. Organism: Homo sapiens.

- Interacts with: TMEM39B (IP) [PMID 16169070]